EC 2.7.7.84: 2'-5' oligoadenylate synthase

Class: Transferases (EC 2.-.-.-) > Transferring phosphorus-containing groups (EC 2.7.-.-) > Nucleotidyltransferases (EC 2.7.7.-)
Reaction catalysed:
- 3 ATP = 5'-triphosphoadenylyl-(2'->5')-adenylyl-(2'->5')-adenosine + 2 diphosphate
Rhea reactions: 3 ATP = 5'-triphosphoadenylyl-(2'->5')-adenylyl-(2'->5')-adenosine + 2 diphosphate (RHEA:34407)
Comments:
- The enzyme is activated by binding to double-stranded RNA.
- The resulting product binds to and activates RNase L, which subsequently degrades the RNA.
- Oligoadenylates of chain lengths 2, 4 and 5 are also produced.
- The dimer does not have any known biological activity.
Cofactors recorded on its proteins: Mg(2+) (13)

Swiss-Prot proteins (13 in 5 organisms):
- Bos taurus (Bovine): OAS2 (F1N3B8)
- Homo sapiens (Human): OAS1 (P00973), OAS2 (P29728), OAS3 (Q9Y6K5)
- Mus musculus (Mouse): Oas1a (P11928), Oas2 (E9Q9A9), Oas3 (Q8VI93), Oasl2 (Q9Z2F2)
- Rattus norvegicus (Rat): Oas1a (Q05961), Oas2 (Q5MYU0), Oas3 (Q5MYT7), Oasl2 (Q5MYT9)
- Sus scrofa (Pig): OAS1 (Q29599)
